One subsystem of iIS312_Amastigote, a genome-scale metabolic model of Trypanosoma cruzi Dm28c: 24 reactions and 10 genes.

1. 3-oxoacyl-[acyl-carrier-protein] synthase (C4:0 forming)(mitochondrial)
   Acetyl-ACP + H+ + Malonyl-[acyl-carrier protein] -> Acyl carrier protein + Acetoacetyl-ACP + CO2  (mitochondria)
   Genes: TCDM_07176

2. (3R)-3-Hydroxybutanoyl-[acyl-carrier protein]:NADP+ oxidoreductase
   Acetoacetyl-ACP + H+ + Nicotinamide adenine dinucleotide phosphate - reduced -> 3R 3 Hydroxybutanoyl acyl carrier protein + Nicotinamide adenine dinucleotide phosphate  (mitochondria)
   Genes: TCDM_08980

3. (3R)-3-Hydroxybutanoyl-[acyl-carrier-protein] hydro-lyase
   3R 3 Hydroxybutanoyl acyl carrier protein -> But 2 enoyl acyl carrier protein + H2O  (mitochondria)
   Genes: TCDM_06812

4. Butyryl-[acyl-carrier protein]:malonyl-[acyl-carrier-protein]C-acyltransferase (decarboxylating)
   Butyryl-ACP (n-C4:0ACP) + H+ + Malonyl-[acyl-carrier protein] -> 3 Oxohexanoyl acyl carrier protein + Acyl carrier protein + CO2  (mitochondria)
   Genes: TCDM_07176

5. (3R)-3-Hydroxyhexanoyl-[acyl-carrier-protein]:NADP+ oxidoreductase
   3 Oxohexanoyl acyl carrier protein + H+ + Nicotinamide adenine dinucleotide phosphate - reduced -> R 3 Hydroxyhexanoyl acp + Nicotinamide adenine dinucleotide phosphate  (mitochondria)
   Genes: TCDM_08980

6. (3R)-3-Hydroxybutanoyl-[acyl-carrier-protein] hydro-lyase
   R 3 Hydroxyhexanoyl acp -> Trans Hex 2 enoyl acp + H2O  (mitochondria)
   Genes: TCDM_06813

7. Hexanoyl-[acyl-carrier protein]:malonyl-[acyl-carrier-protein] C-acyltransferase
   H+ + Hexanoyl-ACP (n-C6:0ACP) + Malonyl-[acyl-carrier protein] -> 3-oxooctanoyl-acp + Acyl carrier protein + CO2  (mitochondria)
   Genes: TCDM_07176

8. (3R)-3-Hydroxyoctanoyl-[acyl-carrier-protein]:NADP+ oxidoreductase
   3-oxooctanoyl-acp + H+ + Nicotinamide adenine dinucleotide phosphate - reduced -> R-3-Hydroxyoctanoyl-acyl-carrier protein + Nicotinamide adenine dinucleotide phosphate  (mitochondria)
   Genes: TCDM_08980

9. ((3R)-3-Hydroxybutanoyl-[acyl-carrier-protein] hydro-lyase
   R-3-Hydroxyoctanoyl-acyl-carrier protein -> Trans Oct 2 enoyl acp + H2O  (mitochondria)
   Genes: TCDM_06814

10. Octanoyl-[acyl-carrier protein]:malonyl-[acyl-carrier-protein]   C-acyltransferase (decarboxylating)
   H+ + Malonyl-[acyl-carrier protein] + Octodecanoyl-ACP -> 3 Oxodecanoyl acyl carrier protein + Acyl carrier protein + CO2  (mitochondria)
   Genes: TCDM_07176

11. (3R)-3-Hydroxydecanoyl-[acyl-carrier-protein]:NADP+ oxidoreductase
   3 Oxodecanoyl acyl carrier protein + H+ + Nicotinamide adenine dinucleotide phosphate - reduced -> 3R 3 Hydroxydecanoyl acyl carrier protein + Nicotinamide adenine dinucleotide phosphate  (mitochondria)
   Genes: TCDM_08980

12. (3R)-3-Hydroxybutanoyl-[acyl-carrier-protein] hydro-lyase
   3R 3 Hydroxydecanoyl acyl carrier protein -> Trans Dec 2 enoyl acyl carrier protein + H2O  (mitochondria)
   Genes: TCDM_06815

13. Decanoyl-[acyl-carrier protein]:malonyl-[acyl-carrier-protein] C-acyltransferase
   Decanoyl acyl carrier protein + H+ + Malonyl-[acyl-carrier protein] -> 3-oxododecanoyl-acp + Acyl carrier protein + CO2  (mitochondria)
   Genes: TCDM_07176

14. 3R)-3-Hydroxydodecanoyl-[acyl-carrier-protein]:NADP+ oxidoreductase
   3-oxododecanoyl-acp + H+ + Nicotinamide adenine dinucleotide phosphate - reduced -> R 3 Hydroxydodecanoyl acyl carrier protein + Nicotinamide adenine dinucleotide phosphate  (mitochondria)
   Genes: TCDM_08980

15. (3R)-3-Hydroxybutanoyl-[acyl-carrier-protein] hydro-lyase
   R 3 Hydroxydodecanoyl acyl carrier protein -> Trans Dodec 2 enoyl acyl carrier protein + H2O  (mitochondria)
   Genes: TCDM_06816

16. Dodecanoyl-[acyl-carrier-protein]:malonyl-[acyl-carrier-protein]  C-acyltransferase
   Dodecanoyl-ACP (n-C12:0ACP) + H+ + Malonyl-[acyl-carrier protein] -> 3 Oxotetradecanoyl acyl carrier protein + Acyl carrier protein + CO2  (mitochondria)
   Genes: TCDM_07176

17. 3R)-3-Hydroxytetradecanoyl-[acyl-carrier-protein]:NADP+ oxidoreductase
   3 Oxotetradecanoyl acyl carrier protein + H+ + Nicotinamide adenine dinucleotide phosphate - reduced -> 3R 3 Hydroxytetradecanoyl acyl carrier protein + Nicotinamide adenine dinucleotide phosphate  (mitochondria)
   Genes: TCDM_08980

18. (3R)-3-Hydroxypalmitoyl-[acyl-carrier-protein] hydro-lyase
   3R 3 Hydroxytetradecanoyl acyl carrier protein -> H2O + Cis-tetradec-7-enoyl-[acyl-carrier protein] (n-C14:1)  (mitochondria)
   Genes: TCDM_06817

19. Tetradecanoyl-[acyl-carrier-protein]:malonyl-[acyl-carrier-protein]  C-acyltransferase
   H+ + Malonyl-[acyl-carrier protein] + Myristoyl-ACP (n-C14:0ACP) -> 3-oxohexadecanoyl-acp + Acyl carrier protein + CO2  (mitochondria)
   Genes: TCDM_07176

20. (3R)-3-Hydroxypalmitoyl-[acyl-carrier-protein]:NADP+ oxidoreductase
   3-oxohexadecanoyl-acp + H+ + Nicotinamide adenine dinucleotide phosphate - reduced -> R-3-hydroxypalmitoyl-acyl-carrierprotein- + Nicotinamide adenine dinucleotide phosphate  (mitochondria)
   Genes: TCDM_08980

21. (3R)-3-Hydroxypalmitoyl-[acyl-carrier-protein] hydro-lyase
   R-3-hydroxypalmitoyl-acyl-carrierprotein- -> H2O + Cis-hexadec-9-enoyl-[acyl-carrier protein] (n-C16:1)  (mitochondria)
   Genes: TCDM_06818

22. Hexadecanoyl-[acyl-carrier-protein]:malonyl-[acyl-carrier-protein]  C-acyltransferase
   H+ + Malonyl-[acyl-carrier protein] + Palmitoyl-ACP (n-C16:0ACP) -> 3 Oxooctadecanoyl acp + Acyl carrier protein + CO2  (mitochondria)
   Genes: TCDM_07176

23. (3R)-3-Hydroxyoctadecanoyl-[acyl-carrier-protein]:NADP+ oxidoreductase
   3 Oxooctadecanoyl acp + H+ + Nicotinamide adenine dinucleotide phosphate - reduced -> 3R 3 Hydroxyoctadecanoyl acyl carrier protein + Nicotinamide adenine dinucleotide phosphate  (mitochondria)
   Genes: TCDM_08980

24. (3R)-3-Hydroxyoctadecanoyl-[acyl-carrier-protein] hydro-lyase
   3R 3 Hydroxyoctadecanoyl acyl carrier protein -> Trans Octadec 2 enoyl acyl carrier protein + H2O  (mitochondria)
   Genes: TCDM_06819

Genes: TCDM_06812, TCDM_06813, TCDM_06814, TCDM_06815, TCDM_06816, TCDM_06817, TCDM_06818, TCDM_06819, TCDM_07176, TCDM_08980

Subsystem: *Fatty Acid Biosynthesis